EC 4.2.3.157: (+)-isoafricanol synthase (BRENDA)

Riclea, R.; Citron, C.A.; Rinkel, J.; Dickschat, J.S. Identification of isoafricanol and its terpene cyclase in Streptomyces violaceusniger using CLSA-NMR (2014), Chem. Commun. (Camb.), 50, 4228-4230.
Organisms: Streptomyces violaceusniger, Streptomyces violaceusniger Tü 4113
Protein: Strvi_5748 (G2P5T1) [Streptomyces violaceusniger, Streptomyces violaceusniger Tü 4113]
Substrates and products: (2E,6E)-farnesyl diphosphate + H2O -> (+)-isoafricanol + diphosphate ((+)-isoafricanol i.e. (1aS,4aR,5R,7aS,7bR)-3,3,5,7b-tetramethyldecahydro-4aH-cyclopropa[e]azulen-4a-ol) [Streptomyces violaceusniger, Streptomyces violaceusniger Tü 4113]